Reaction: homoisocitrate hydro-lyase
KEGG reaction R04371

Equation
Homoisocitrate <=> (Z)-But-1-ene-1,2,4-tricarboxylate + H2O

Compounds
H2O (C00001, H2O)
(Z)-But-1-ene-1,2,4-tricarboxylate (C04002, C7H8O6)
Homoisocitrate (C05662, C7H10O7)

Substrate-product pairs
(Z)-But-1-ene-1,2,4-tricarboxylate / Homoisocitrate (RC00618)

Pathways
Lysine biosynthesis (map00300)
Metabolic pathways (map01100)
Biosynthesis of secondary metabolites (map01110)
Microbial metabolism in diverse environments (map01120)
2-Oxocarboxylic acid metabolism (map01210)
Biosynthesis of amino acids (map01230)

Modules
Lysine biosynthesis, AAA pathway, 2-oxoglutarate => 2-aminoadipate => lysine (M00030)
Lysine biosynthesis, 2-oxoglutarate => 2-oxoadipate (M00433)
2-Oxocarboxylic acid chain extension, 2-oxoglutarate => 2-oxoadipate => 2-oxopimelate => 2-oxosuberate (M00608)

Enzymes
methanogen homoaconitase (EC 4.2.1.114)
homoaconitate hydratase (EC 4.2.1.36)

Orthologs
homoaconitate hydratase (LYS4, K01705): budding yeast LYS4
methanogen homoaconitase large subunit (aksD, K16792)
methanogen homoaconitase small subunit (aksE, K16793)

Comment
the second step of two-step reaction (see R09720, R03444+R04371)

Cross-references
RHEA: 15488
